Organism: Homo sapiens

Regulation collected from pathway and interaction resources:
- Signalling regulators without a cited paper, each activates [this gene product]: CDK4, STK17A [Wang]

Intercellular roles and location: intracellular, receptor

Target: KDM5D
Identifier: Q9BY66
Protein name: Lysine-specific demethylase 5D